MNXR181177: alcohol dehydrogenase [NAD(P)+]

Reaction: NADH (MNXM10) + (2E)-geranial (MNXM1368412) = (-)-cis-carveol (MNXM6487) + NAD(+) (MNXM8)
Not balanced or not checked.
Compounds:
- NADH (MNXM10; chebi:57945), C21H27N7O14P2, charge -2, SMILES NC(=O)C1=CN([C@@H]2O[C@H](COP(=O)([O-])OP(=O)([O-])OC[C@H]3O[C@@H](N4C=NC5=C4N=CN=C5N)[C@H](O)[C@@H]3O)[C@@H](O)[C@H]2O)C=CC1
- (2E)-geranial (MNXM1368412; chebi:16980), C10H16O, charge 0, SMILES CC(C)=CCC/C(C)=C/C=O
- (-)-cis-carveol (MNXM6487; chebi:227), C10H16O, charge 0, SMILES C=C(C)[C@@H]1CC=C(C)[C@H](O)C1
- NAD(+) (MNXM8; chebi:57540), C21H26N7O14P2, charge -1, SMILES NC(=O)C1=CC=C[N+]([C@@H]2O[C@H](COP(=O)([O-])OP(=O)([O-])OC[C@H]3O[C@@H](N4C=NC5=C4N=CN=C5N)[C@H](O)[C@@H]3O)[C@@H](O)[C@H]2O)=C1
EC numbers: 1.1.1.71 (alcohol dehydrogenase [NAD(P)(+)])

The same reaction in each source database:
- ModelSEED rxn35841 (alcohol dehydrogenase [NAD(P)+]; ALCOHOL-DEHYDROGENASE-NADP+-RXN.c.metaexp.CPD-10050_GERANIAL_NAD_NADH; alcohol dehydrogenase [NAD(P)]; alcohol:NAD(P)+ oxidoreductase; aldehyde reductase (NADPH/NADH); retinal reductase): NAD + H+ + (4R,6R)-cis-Carveol = NADH + Geranial
